Reaction: 3,5-didehydroshikimate + H(+) + NADPH = NADP(+) + 3-dehydroshikimate
Mass and charge balanced.
Compounds:
- 3,5-didehydroshikimate (MNXM1364788; seedM:cpd23727), C7H5O5, charge -1, SMILES O=C1CC(C(=O)[O-])C=C(O)C1=O
- H(+) (MNXM1; mnx:PROTON), H, charge 1, SMILES [H+]
- NADPH (MNXM738702; chebi:57783), C21H26N7O17P3, charge -4, SMILES NC(=O)C1=CN([C@@H]2O[C@H](COP(=O)([O-])OP(=O)([O-])OC[C@H]3O[C@@H](N4C=NC5=C4N=CN=C5N)[C@H](OP(=O)([O-])[O-])[C@@H]3O)[C@@H](O)[C@H]2O)C=CC1
- NADP(+) (MNXM5; chebi:58349), C21H25N7O17P3, charge -3, SMILES NC(=O)C1=CC=C[N+]([C@@H]2O[C@H](COP(=O)([O-])OP(=O)([O-])OC[C@H]3O[C@@H](N4C=NC5=C4N=CN=C5N)[C@H](OP(=O)([O-])[O-])[C@@H]3O)[C@@H](O)[C@H]2O)=C1
- 3-dehydroshikimate (MNXM611; chebi:16630), C7H7O5, charge -1, SMILES O=C([O-])C1=CC(=O)[C@@H](O)[C@H](O)C1

The same reaction in each source database:
- ModelSEED: NADP + 3-Dehydroshikimate = NADPH + H+ + 3,5-didehydroshikimate

Names: 3-dehydroshikimate dehydrogenase; RXN-12131.c; RXN-12131.d

Source identifiers: ModelSEED rxn22448, ModelSEED rxn22449
MetaNetX MNXR196656
